Pathway figure: Integrated pathway analysis of metabolome and transcriptome data obtained under different light qualities
Paper: Metabolic Reprogramming in Leaf Lettuce Grown Under Different Light Quality and Intensity Conditions Using Narrow-Band LEDs. Kazuyoshi Kitazaki, et al. Sci Rep. 2018;8:7914. PMC5962576, Figure 6
Possible Homo sapiens genes, matched automatically to the figure's text: TRHDE, EP300, ACACA, LYST, ACACB

Caption: Integrated pathway analysis of metabolome and transcriptome data obtained under different light qualities. The biosynthetic pathways and expression profiles of genes involved in the biosynthesis of phenylpropanoid and flavonoid skeletons are displayed. Fold changes (e.g., G510 vs. FL) in expression levels of genes encoding enzymes involved in the phenylpropanoid biosynthetic pathway are shown. ACC, acetyl-CoA carboxylase; C4H, cinnamate 4‐hydroxylase; 4CL, 4‐hydroxycinnamoyl CoA ligase; F3′H, flavonoid 3′-hydroxylase; FSII, flavone synthase II; FLS, flavonol synthase; F3GlcT, UGT78D2; C3H, Coumarate-3-hydroxylase; HQT, hydroxycinnamoyl CoA quinate transferase; and FL, white fluorescent light.
